Reaction: Reduced acceptor + 4-aminobenzoate + 2 O2 = 4-nitrobenzoate + Acceptor + 2 H2O
Not balanced or not checked.
Compounds:
- Reduced acceptor (MNXM1102419; keggC:C00030)
- 4-aminobenzoate (MNXM421; chebi:17836), C7H6NO2, charge -1, SMILES NC1=CC=C(C(=O)[O-])C=C1
- O2 (MNXM735438; chebi:15379), O2, charge 0, SMILES O=O
- 4-nitrobenzoate (MNXM8152; chebi:142863), C7H4NO4, charge -1, SMILES O=C([O-])C1=CC=C([N+](=O)[O-])C=C1
- Acceptor (MNXM8975; keggC:C00028)
- H2O (WATER; mnx:WATER), H2O, charge 0, SMILES [H]O[H]

The same reaction in each source database:
- KEGG: 4-Aminobenzoate + Reduced acceptor + 2 Oxygen <=> 4-Nitrobenzoate + Acceptor + 2 H2O

Names: 4-aminobenzoate,acceptor:oxygen oxidoreductase (N-hydroxylating); 4-aminobenzoate N-oxygenase
EC numbers: 1.14.99.68 (4-aminobenzoate N-oxygenase)
Source identifiers: KEGG R12675
MetaNetX MNXR192763
